Organism: Homo sapiens
Source: UniProt location, location

Members (42):
1. ABCB4, ADAM10, AFTPH, AP1G1, ASTN1, ASTN2, BTBD8, CLINT1, CLVS1, CLVS2, CPNE6, DENND1B, DENND1C, DNAJC6, DNM2, EPN2, EPN3, FOLR1, GAK, HEATR5B, LMBRD1, MYO1E, MYO6, PANK1, PHETA1, PHETA2, PICALM, PIK3C2A, RAB35, RNF216, SCYL2, SH3BP4, SNX9, SYNRG, TNK2, VPS11, VPS16, VPS18, VPS33A, VPS33B, VPS41, WIPI1

Category: Clathrin-coated vesicle